Pathway: glycine biosynthesis
Organism: Halothermothrix orenii (strain H 168 / OCM 544 / DSM 9562)

Class: Amino-acid biosynthesis

Sub-pathway: glycine from L-serine
Step 1 of 1: Serine hydroxymethyltransferase, gene glyA (Hore_16130), UniProt B8CYJ3, EC 2.1.2.1
  (6R)-5,10-methylene-5,6,7,8-tetrahydrofolate + glycine + H2O = (6S)-5,6,7,8-tetrahydrofolate + L-serine [RHEA:15481]
  Cofactors: pyridoxal 5'-phosphate
  Location: Cytoplasm
  Evidence for the pathway: by sequence model
